Text mining of the figure suggests these Homo sapiens genes: GLS, GLS2, DECR1, APRT, MFAP1, PRKAA1, PRKAA2, PRKAB1, PRKAB2, PRKAG1, PRKAG2, PRKAG3, ATP8A2, ATM, TIGAR

Caption: A proposed model for the role of TIGAR overexpression and the effect of inhibition of glutamine pathway in ESCC progression. TIGAR overexpression inhibits glycolysis but remodels glutamine pathway, which produces more anti-oxidants to protect cancer cells from reactive oxygen species killing and more energy to promote cancer cell proliferation and progression. Inhibiting glutamine pathway therefore might suppress the progression of ESCC with TIGAR overexpression.
Paper: Metabolic remodeling by TIGAR overexpression is a therapeutic target in esophageal squamous-cell carcinoma. Jiahui Chu, et al. Theranostics. 2020;10(8):3488-3502. PMC7069087, F6
Pathway figure: Proposed model for the role of TIGAR overexpression and the effect of inhibition of glutamine pathway in ESCC progression
